D-glycero-D-manno-heptose 7-phosphate biosynthesis in Citrifermentans bemidjiense (strain ATCC BAA-1014 / DSM 16622 / JCM 12645 / Bem) (Geobacter bemidjiensis)

Class: Carbohydrate biosynthesis

Sub-pathway: D-glycero-alpha-D-manno-heptose 7-phosphate and D-glycero-beta-D-manno-heptose 7-phosphate from sedoheptulose 7-phosphate
Step 1 of 1: Phosphoheptose isomerase, gene gmhA (Gbem_2507), UniProt B5EGN2, EC 5.3.1.28
  2 D-sedoheptulose 7-phosphate = D-glycero-alpha-D-manno-heptose 7-phosphate + D-glycero-beta-D-manno-heptose 7-phosphate [RHEA:27489]
  Cofactors: Zn(2+)
  Location: Cytoplasm
  Function: Catalyzes the isomerization of sedoheptulose 7-phosphate in D-glycero-D-manno-heptose 7-phosphate.
  Evidence for the pathway: by sequence model
